Ortholog: zonadhesin
KEGG ortholog K24831
Symbol: ZAN

[Functional classification]
KEGG Orthology (KO) > Brite Hierarchies > Protein families: signaling and cellular processes > Domain-containing proteins not elsewhere classified
Domain-containing proteins not elsewhere classified > Other domain-containing proteins > Others

[Genes in model organisms]
Homo sapiens (human): ZAN
Mus musculus (house mouse): Zan
Rattus norvegicus (rat): Zan
Danio rerio (zebrafish): zanl

[References]
Gasper J and Swanson WJ. Molecular population genetics of the gene encoding the human fertilization protein zonadhesin reveals rapid adaptive evolution. Am J Hum Genet 79:820-30 (2006) PMID:17033959
